Possible Homo sapiens genes, matched automatically to the figure's text: RHOA, CD44, RHOH, THY1, JAM2, RAC1, NCF4, CD99, PXN, CRK

Caption: Color nodes: genes that changed significantly in RPE/choroid from old animals with a fold change >2. Red: upregulation; green: downregulation. The diagram was modified from Ingenuity Pathway Analysis (Ingenuity® Systems).
Paper: The Aged Retinal Pigment Epithelium/Choroid: A Potential Substratum for the Pathogenesis of Age-Related Macular Degeneration. Huiyi Chen, et al. PLoS One. 2008;3(6):e2339. PMC2394659, F3
Pathway figure: Aged Retinal Pigment Epithelium/Choroid: A Potential Substratum for the Pathogenesis of Age-Related Macular Degeneration
